Haecon_GEMv05: Ether lipid metabolism
Organism: Haemonchus contortus
12 reactions and 10 genes.

reaction | equation | compartment | EC | gene rule | PMID
MAR00703 | 2 H+ + 2 NADPH + palmitoyl-CoA => CoA + hexadecanol + 2 NADP+ | peroxisome | 1.2.1.2 | V3C99_017662 | 15220348
MAR07598: 1-Alkyl-2-acyl-sn-glycero-3-phosphate phosphohydrolase | 2-acyl-1-alkyl-sn-glycero-3-phosphate + H2O => 1-alkyl-2-acylglycerol + Pi | cytosol | 3.1.3.4 | V3C99_014798 | -
MAR07600 | 1-alkyl-2-acylglycerol + CDP-choline => 1-radyl-2-acyl-sn-glycero-3-phosphocholine + CMP + H+ | cytosol | 2.7.8.2 | V3C99_017086 | -
MAR07615: plasmanylcholine 2-acylhydrolase | 1-radyl-2-acyl-sn-glycero-3-phosphocholine + H2O => 1-organyl-2-lyso-sn-glycero-3-phosphocholine + H+ + fatty acid pool | cytosol | 3.1.1.4 | V3C99_013268 or V3C99_013269 or V3C99_018498 | -
MAR07614: Acyl-CoA:1-alkyl-sn-glycero-3-phosphocholine O-acyltransferase | 1-organyl-2-lyso-sn-glycero-3-phosphocholine + acyl-CoA pool => 1-radyl-2-acyl-sn-glycero-3-phosphocholine + CoA | cytosol | 2.3.1.23 | V3C99_007516 | -
MAR07604 | 1-alkenyl-2-acylglycerol + CDP-ethanolamine <=> CMP + H+ + O-1-alk-1-enyl-2-acyl-sn-glycero-3-phosphoethanolamine | cytosol | 2.7.8.1 | V3C99_003914 or V3C99_017086 | -
MAR07603: plasmenylethanolamine 2-acylhydrolase | H2O + O-1-alk-1-enyl-2-acyl-sn-glycero-3-phosphoethanolamine => 1-(1-alkenyl)-sn-glycero-3-phosphoethanolamine + H+ + fatty acid pool | cytosol | 3.1.1.4 | V3C99_013268 or V3C99_013269 or V3C99_018498 | -
MAR07602: Acyl-CoA:1-alkenylglycerophosphoethanolamine O-acyltransferase | 1-(1-alkenyl)-sn-glycero-3-phosphoethanolamine + acyl-CoA pool => CoA + O-1-alk-1-enyl-2-acyl-sn-glycero-3-phosphoethanolamine | cytosol | 2.3.1.23 | V3C99_007516 | -
MAR07606: Lysoplasmalogen ethanolamine phosphohydrolase | 1-(1-alkenyl)-sn-glycero-3-phosphoethanolamine + H2O => 1-(1-alkenyl)-sn-glycerol + ethanolamine-phosphate + H+ | cytosol | 3.1.4.38 | V3C99_017451 | -
MAR07607: 1-(1-Alkenyl)-sn-glycero-3-phosphoethanolamine ethanolaminehydrolase | 1-(1-alkenyl)-sn-glycero-3-phosphoethanolamine + H+ + H2O => 1-(1-alkenyl)-sn-glycero-3-phosphate + ethanolamine | cytosol | 3.1.4.39 | V3C99_000727 | -
MAR07610: CDP-choline:1-alkyl-2-acetylglycerol cholinephosphotransferase | 1-alkyl-2-acetyl-sn-glycerol + CDP-choline <=> 2-acetyl-1-alkyl-sn-glycero-3-phosphocholine + CMP + H+ | cytosol | 2.7.8.2 | V3C99_017086 | -
MAR10061: fatty acyl-CoA reduction | 2 H+ + 2 NADPH + acyl-CoA pool => CoA + 2 NADP+ + Hydroxy Alkyl Chain | peroxisome | - | V3C99_017662 | -

Genes: V3C99_017662, V3C99_014798, V3C99_017086, V3C99_007516, V3C99_013268, V3C99_013269, V3C99_018498, V3C99_003914, V3C99_017451, V3C99_000727